PdxR regulon
Staphylococcus epidermidis ATCC 12228, RegPrecise 3

Biological process: Pyridoxine biosynthesis
Effector: Pyridoxal-5-phosphate
Regulator family: GntR/MocR
Regulator locus tag: SE2263
Regulog: PdxR - Staphylococcaceae
Regulator type: Transcription factor
Regulation mode: activator
Size: 2 genes in 1 operons
Method: comparative genomics reconstruction; positions are relative to the first gene's start codon

Regulated operons:
Operon pdxS-pdxT
  Site: ACTGACCC-(16)-ATTGAACC-(7)-ATATCAGT at -93 (score 11.3)
  pdxS (SE2262): Pyridoxine biosynthesis glutamine amidotransferase, synthase subunit (EC 2.4.2.-)
  pdxT (SE2261): Pyridoxine biosynthesis glutamine amidotransferase, glutaminase subunit (EC 2.4.2.-)
